MNXR183217: calycosin,NADPH:oxygen oxidoreductase (methylenedioxy-bridge-forming)

Reaction: calycosin + H(+) + O2 + NADPH = pseudobaptigenin + NADP(+) + 2 H2O
Mass and charge balanced.

The same reaction in each source database:
- ModelSEED rxn39854 (calycosin,NADPH:oxygen oxidoreductase (methylenedioxy-bridge-forming)): NADPH + O2 + H+ + Calycosin = 2 H2O + NADP + Pseudobaptigenin
